Left side:
- (2S)-naringenin [(S)-naringenin]: CHEBI:17846; formula C15H12O5, charge 0; SMILES O=C1C[C@@H](c2ccc(O)cc2)Oc2cc(O)cc(O)c21
- ATP [ATP(4−)]: CHEBI:30616; formula C10H12N5O13P3, charge -4; SMILES Nc1ncnc2c1ncn2[C@@H]1O[C@H](COP(=O)([O-])OP(=O)([O-])OP(=O)([O-])[O-])[C@@H](O)[C@H]1O
- H2O [water]: CHEBI:15377; formula H2O, charge 0; SMILES O
Right side:
- naringenin 4'-O-phosphate [naringenin 4'-O-phosphate(2-)]: CHEBI:747514; formula C15H11O8P, charge -2
- AMP [adenosine 5'-monophosphate(2−)]: CHEBI:456215; formula C10H12N5O7P, charge -2; SMILES Nc1ncnc2c1ncn2[C@@H]1O[C@H](COP(=O)([O-])[O-])[C@@H](O)[C@H]1O
- phosphate [hydrogenphosphate]: CHEBI:43474; formula HO4P, charge -2; SMILES O=P([O-])([O-])O
- 2 x H(+) [hydron]: CHEBI:15378; formula H, charge 1; SMILES [H+]
Status: approved, chemically balanced.

Literature: PMID:36084586

These participants make up RHEA:87939: (2S)-naringenin + ATP + H2O = naringenin 4'-O-phosphate + AMP + phosphate + 2 H(+)
Comment: Published in: Hsu, C., Tsai, H.Y., Chen, S.D., Chang, C.F. and Su, N.W. Molecular insights into a promiscuous dikinase catalyzing monophosphorylation of structurally diverse natural polyphenols. ACS Catalysis 15 (2025) 13179–13191. DOI:10.1021/acscatal.5c03147
